Lee2017 - Paracetamol first-pass metabolism PK model (BioModels BIOMD0000000947)

Organism: Homo sapiens
Publication: PMID 29116458
Annotated as: NCIT:C49663

Compartments: Apical (size 1); Caco-2 (size 1) BTO:0000195; Basolateral + HepG2 (size 1) BTO:0000599

Species
- C_para [Apical]: symbol C_para_Apical; initial 2500; fixed; KEGG D00217; CHEBI:46195
- C_para [Caco-2]: symbol C_para_Caco_2; initial 1e-15; fixed; CHEBI:46195; KEGG D00217
- C_para [Basolateral + HepG2]: symbol C_para__Basolateral___HepG2_; initial 5; fixed; CHEBI:46195; KEGG D00217
- C_sulf [Apical]: symbol C_sulf_Apical; initial 1e-15; fixed; CHEBI:32635
- C_sulf [Caco-2]: symbol C_sulf_Caco_2; initial 1e-15; fixed; CHEBI:32635
- C_sulf [Basolateral + HepG2]: symbol C_sulf__Basolateral___HepG2_; initial 1e-15; fixed; CHEBI:32635
- C_glu [Apical]: symbol C_glu_Apical; initial 1e-15; fixed; CHEBI:46195; KEGG D00217; NCIT:C63812
- C_glu [Caco-2]: symbol C_glu_Caco_2; initial 1e-15; fixed; NCIT:C63812; CHEBI:46195; KEGG D00217
- C_glu [Basolateral + HepG2]: symbol C_glu__Basolateral___HepG2_; initial 1e-15; fixed; KEGG D00217; CHEBI:46195; NCIT:C63812

Rules and equations
- V_api = {500 if time <= time_threshold; otherwise 400}
- V_caco = {0.33 if time <= time_threshold; otherwise 0.33}
- V_basol = {380 if time <= time_threshold; otherwise 280}
- d(C_para_Apical)/dt = (-1) * P_para * Ai * (C_para_Apical - C_para_Caco_2) / V_api
- d(C_para_Caco_2)/dt = (P_para * Ai * (C_para_Apical - C_para_Caco_2) - P_para * Ai * (C_para_Caco_2 - C_para__Basolateral___HepG2_) - Mp_s_caco * C_para_Caco_2 * V_caco - Mp_g_caco * C_para_Caco_2 * V_caco) / V_caco
- d(C_para__Basolateral___HepG2_)/dt = (P_para * Ai * (C_para_Caco_2 - C_para__Basolateral___HepG2_) - Mp_s_HepG2 * C_para__Basolateral___HepG2_ * V_basol - Mp_g_HepG2 * C_para__Basolateral___HepG2_ * V_basol) / V_basol
- d(C_sulf_Apical)/dt = (-1) * P_sulf * Ai * (C_sulf_Apical - C_sulf_Caco_2) / V_api
- d(C_sulf_Caco_2)/dt = (P_sulf * Ai * (C_sulf_Apical - C_sulf_Caco_2) - P_sulf * Ai * (C_sulf_Caco_2 - C_sulf__Basolateral___HepG2_) + Mp_s_caco * C_para_Caco_2 * V_caco) / V_caco
- d(C_sulf__Basolateral___HepG2_)/dt = (P_sulf * Ai * (C_sulf_Caco_2 - C_sulf__Basolateral___HepG2_) + Mp_s_HepG2 * C_para__Basolateral___HepG2_ * V_basol) / V_basol
- d(C_glu_Apical)/dt = (-1) * P_glu * Ai * (C_glu_Apical - C_glu_Caco_2) / V_api
- d(C_glu_Caco_2)/dt = (P_glu * Ai * (C_glu_Apical - C_glu_Caco_2) - P_glu * Ai * (C_glu_Caco_2 - C_glu__Basolateral___HepG2_) + Mp_g_caco * C_para_Caco_2 * V_caco) / V_caco
- d(C_glu__Basolateral___HepG2_)/dt = (P_glu * Ai * (C_glu_Caco_2 - C_glu__Basolateral___HepG2_) + Mp_g_HepG2 * C_para__Basolateral___HepG2_ * V_basol) / V_basol

Parameters
P_para = 103.8; Ai = 0.33; Mp_s_caco = 14.9; Mp_g_caco = 17.6; Mp_s_HepG2 = 0.35; P_sulf = 49.9; P_glu = 58.9; Mp_g_HepG2 = 0.59; time_threshold = 6